Organism: Homo sapiens

Regulation collected from pathway and interaction resources:
1. FOXP3 (Forkhead box protein P3) regulates transcription of [this gene product] [HTRIdb; PMID 20554955]
2. Binding partners, no direction known: PRNP [HPRD, SPIKE; PMID 15146195, 16713569]; PRNP [HPRD, SPIKE; PMID 15146195, 16713569]

Intercellular roles and location: adhesion, cell adhesion, cell surface, ecm, extracellular, intracellular, peripheral, plasma membrane, plasma membrane peripheral, plasma membrane transmembrane, transmembrane, transmembrane predicted

Target: LSAMP
Identifier: Q13449
Protein name: Limbic system-associated membrane protein